A KEGG ortholog group

Name of this ortholog: ABA overly-sensitive 5
KEGG ortholog K29266
Symbol: ABO5

## Genes in model organisms
* Arabidopsis thaliana (thale cress): ABO5
